# Propionic acid (NF)
KEGG drug D02310

Properties
Formula: C3H6O2
Exact mass: 74.0368
Mol weight: 74.08

Efficacy
Antibacterial, Pharmaceutic aid (acidifying agent)

Comment
Same as: C00163

Cross-references
CAS: 79-09-4
PubChem: 7849369
ChEBI: 30768
PDB-CCD: PPI[PDBj]
LigandBox: D02310
J-GLOBAL: J1.963A
